palmitoyl-CoA(4-) (Homo sapiens): relations recorded in Recon X
These relations were computed from reaction records, so a cited paper may support only one of the underlying steps.

palmitoyl-CoA(4-) is produced from (E)-hexadec-2-enoyl-CoA(4-) [PMID 12654921]; 3-oxooctadecanoyl-CoA [PMID 1679347]; FAD [PMID 2565344, 3035565]; O-palmitoyl-L-carnitine [PMID 1528846, 1735445, 1988962, 2355017, 6361812, 7711730 and 1 more]; coenzyme A(4-) [PMID 1528846, 1531127, 1679347, 1735445, 1988962, 2355017 and 10 more]; ferricytochrome b5 [PMID 15907797, 17530838, 18286258]; hexadecanoic acid [PMID 1531127, 8584017, 10548543, 17379924, 17681178, 28193492]; malonyl-CoA(5-) [PMID 2669958, 11756679, 15507492]; myristoyl-CoA(4-) [PMID 2669958, 11756679, 15507492]; palmitoleoyl-CoA(4-) [PMID 15907797, 17530838, 18286258]; stearoyl-CoA(4-) [PMID 2565344, 3035565].
palmitoyl-CoA(4-) is used to produce (E)-hexadec-2-enoyl-CoA(4-) [PMID 1540149, 1774065, 3597357, 6240978, 7876265, 8159712 and 3 more]; (S)-3-hydroxypalmitoyl-CoA [PMID 9510849]; 3-dehydrosphinganinium(1+); 3-oxooctadecanoyl-CoA [PMID 10479480]; O-palmitoyl-L-carnitine [PMID 1735445, 1988962, 2355017, 6361812, 7892212, 9344464 and 6 more]; acetyl-CoA(4-) [PMID 2565344, 3035565, 7876265, 11411544, 20195903, 20490924]; cholesteryl palmitate [PMID 2760547, 7822296, 9242919]; coenzyme A(4-) [PMID 1634876, 1735445, 1988962, 2355017, 2661017, 2669958 and 69 more]; ferricytochrome b5 [PMID 15907797, 17530838, 18286258]; hexadecanoic acid [PMID 9341199, 10092594, 20470824, 22465940, 23700546]; hydrogen peroxide [PMID 7876265, 8159712, 11411544]; myristoyl-CoA(4-) [PMID 7876265, 11411544, 20195903, 20490924]; octanoyl-CoA(4-); palmitoleoyl-CoA(4-) [PMID 15907797, 17530838, 18286258]; stearoyl-CoA(4-) [PMID 2669958, 11756679, 15507492]; ubiquinol-10 [PMID 1774065, 3597357, 6240978, 7876265, 17603022].
palmitoyl-CoA(4-) reacts with (R)-carnitine [PMID 1735445, 1988962, 2355017, 6361812, 7892212]; 6-(alpha-D-glucosaminyl)-1-phosphatidyl-1D-myo-inositol [PMID 14517336]; FAD [PMID 2565344, 3035565, 9510849, 20195903, 20490924]; L-serine; cholesterol [PMID 2760547, 7822296, 9242919]; coenzyme A(4-) [PMID 2565344, 3035565, 7876265, 11411544, 20195903, 20490924]; coenzyme Q10 [PMID 1774065, 3597357, 6240978, 7876265, 17603022]; ferrocytochrome b5 [PMID 15907797, 17530838, 18286258]; malonyl-CoA(5-) [PMID 2669958, 10479480, 11756679, 15507492, 19505953, 20937905 and 1 more]; sn-glycerol 3-phosphate(2-) [PMID 12573444, 17170135, 17389595].